Module: Sanguinarine biosynthesis, (S)-reticuline => sanguinarine
KEGG module M00945
Class: Pathway modules > Biosynthesis of other secondary metabolites > Biosynthesis of phytochemical compounds

Reaction steps
1. (S)-Reticuline => (S)-Scoulerine. (S)-Reticuline + Oxygen <=> (S)-Scoulerine + Hydrogen peroxide (R03831, EC 1.21.3.3); catalysed by reticuline oxidase (BBE1, K00307).
2. (S)-Scoulerine => (S)-Cheilanthifoline. (S)-Scoulerine + [Reduced NADPH---hemoprotein reductase] + Oxygen <=> (S)-Cheilanthifoline + [Oxidized NADPH---hemoprotein reductase] + 2 H2O (R03834, EC 1.14.19.65); catalysed by (S)-cheilanthifoline synthase (CYP719A14, K21070).
3. (S)-Cheilanthifoline => Stylopine. (S)-Cheilanthifoline + [Reduced NADPH---hemoprotein reductase] + Oxygen <=> Stylopine + [Oxidized NADPH---hemoprotein reductase] + 2 H2O (R04690, EC 1.14.19.64); catalysed by (S)-stylopine/(S)-canadine/(S)-nandinine synthase (CYP719A1_2_3_13, K13395).
4. Stylopine => (S)-cis-N-Methylstylopine. Stylopine + S-Adenosyl-L-methionine <=> (S)-cis-N-Methylstylopine + S-Adenosyl-L-homocysteine (R04691, EC 2.1.1.122); catalysed by (S)-tetrahydroprotoberberine N-methyltransferase (K13396).
5. (S)-cis-N-Methylstylopine => Protopine. (S)-cis-N-Methylstylopine + [Reduced NADPH---hemoprotein reductase] + Oxygen <=> Protopine + [Oxidized NADPH---hemoprotein reductase] + H2O (R04700, EC 1.14.14.97); catalysed by methyltetrahydroprotoberberine 14-monooxygenase (CYP82N4, K21692).
6. Protopine => 6-Hydroxyprotopine. Protopine + [Reduced NADPH---hemoprotein reductase] + Oxygen <=> 6-Hydroxyprotopine + [Oxidized NADPH---hemoprotein reductase] + H2O (R04699, EC 1.14.14.98); catalysed by protopine 6-monooxygenase (CYP82N2_3, K21693).
7. 6-Hydroxyprotopine => Dihydrosanguinarine. 6-Hydroxyprotopine <=> Dihydrosanguinarine + 2 H2O (R04701).
8. Dihydrosanguinarine => Sanguinarine. Dihydrosanguinarine + Oxygen + H+ <=> Sanguinarine + Hydrogen peroxide (R04703, EC 1.3.3.8, 1.5.3.12); catalysed by tetrahydroprotoberberine oxidase / dihydrobenzophenanthridine oxidase (STOX, DBOX, K22089).

Required orthologs, block by block
1. reticuline oxidase (BBE1, K00307)
2. (S)-cheilanthifoline synthase (CYP719A14, K21070)
3. (S)-stylopine/(S)-canadine/(S)-nandinine synthase (CYP719A1_2_3_13, K13395)
4. (S)-tetrahydroprotoberberine N-methyltransferase (K13396)
5. methyltetrahydroprotoberberine 14-monooxygenase (CYP82N4, K21692)
6. protopine 6-monooxygenase (CYP82N2_3, K21693)
7. tetrahydroprotoberberine oxidase / dihydrobenzophenanthridine oxidase (STOX, DBOX, K22089)

Logical definition
K00307 K21070 K13395 K13396 K21692 K21693 K22089

Organisms with the complete set
  1 genomes: Plants 1
  Including Papaver somniferum (opium poppy)

Pathways
  Isoquinoline alkaloid biosynthesis (map00950)
  Metabolic pathways (map01100)
  Biosynthesis of secondary metabolites (map01110)

References
  Beaudoin GA and Facchini PJ. Benzylisoquinoline alkaloid biosynthesis in opium poppy. Planta 240:19-32 (2014) doi:10.1007/s00425-014-2056-8
